Organism: Aspergillus ustus

Member: Highly reducing polyketide synthase stmA, gene stmA, UniProt A0A0C1E3C9, EC 1.-.-.-, 2.3.1.-
  Cofactors: pantetheine 4'-phosphate
  Function: Highly reducing polyketide synthase; part of the gene cluster that mediates the biosynthesis of stromemycin, a depside C-glucoside with two unsaturated C9 side chains belonging to aromatic polyketide glycosides (PubMed:38545685). The HR-PKS stmA and the NR-PKS stmB act as scaffold-generating enzymes responsible for the biosynthesis of the polyketide skeleton bininalkenylresorcylic acid. StmA condenses on acetyl-CoA starter unit with 4 malonyl-CoA units and the stmB uses 3 more malonyl-CoA units and catalyzes the depside bond formation (PubMed:38545685). The glycoytransferase stmC then acts as the tailoring enzyme responsible for 3-C-glucosylation of bininalkenylresorcylic acid to yield stromemycin (PubMed:38545685).
  Evidence for the pathway: experimental (PMID:38545685)
Member: Non-reducing polyketide synthase stmB, gene stmB, UniProt A0A0C1E3B7, EC 2.3.1.-
  Cofactors: pantetheine 4'-phosphate
  Function: Non-reducing polyketide synthase; part of the gene cluster that mediates the biosynthesis of stromemycin, a depside C-glucoside with two unsaturated C9 side chains belonging to aromatic polyketide glycosides (PubMed:38545685). The HR-PKS stmA and the NR-PKS stmB act as scaffold-generating enzymes responsible for the biosynthesis of the polyketide skeleton bininalkenylresorcylic acid. StmA condenses on acetyl-CoA starter unit with 4 malonyl-CoA units and the stmB uses 3 more malonyl-CoA units and catalyzes the depside bond formation (PubMed:38545685). The glycoytransferase stmC then acts as the tailoring enzyme responsible for 3-C-glucosylation of bininalkenylresorcylic acid to yield stromemycin (PubMed:38545685).
  Evidence for the pathway: experimental (PMID:38545685)
Member: UDP-glycosyltransferase stmC, gene stmC, UniProt A0A0C1EH92, EC 2.4.1.-
  stromemycin aglycone + UDP-alpha-D-glucose => stromemycin + UDP + H(+) [RHEA:81995] PMID:38545685
  exophillate aglycone + UDP-alpha-D-glucose => exophillate + UDP + H(+) [RHEA:82179] PMID:38545685
  Location: Membrane; Single-pass membrane protein
  Function: UDP-glycosyltransferase; part of the gene cluster that mediates the biosynthesis of stromemycin, a depside C-glucoside with two unsaturated C9 side chains belonging to aromatic polyketide glycosides (PubMed:38545685). Acts as the tailoring enzyme responsible for 3-C-glucosylation of bininalkenylresorcylic acid produced by the combined action of the HR-PKS stmA and the NR-PKS stmB to yield stromemycin (PubMed:38545685). Possesses a relatively strict acceptor specificity towards bininalkenylresorcylic acid for C-glycosylation, but is able to use several donors including UDP-alpha-D-galactose, UDP-alpha-D-xylose, UDP-alpha-D-4-keto-6-deoxyglucose, UDP-alpha-D-quinovose, and UDP-beta-L-rhamnose (PubMed:38545685).
  Evidence for the pathway: experimental (PMID:38545685)

Pathway: Mycotoxin biosynthesis in Aspergillus ustus.
